glutamate decarboxylase

Organism: Escherichia coli K-12

Subunits
Glutamate decarboxylase beta (gadB, UniProt P69910), EC 4.1.1.15. Involved in glutamate decarboxylase activity. Converts glutamate to gamma-aminobutyrate (GABA), consuming one intracellular proton in the reaction. The gad system helps to maintain a near-neutral intracellular pH when cells are exposed to extremely acidic conditions. The ability to survive transit through the acidic conditions of the stomach is essential for successful colonization of the mammalian host by commensal and pathogenic bacteria.
Glutamate decarboxylase alpha (gadA, UniProt P69908), EC 4.1.1.15. Involved in glutamate decarboxylase activity. Converts glutamate to gamma-aminobutyrate (GABA), consuming one intracellular proton in the reaction. The gad system helps to maintain a near-neutral intracellular pH when cells are exposed to extremely acidic conditions. The ability to survive transit through the acidic conditions of the stomach is essential for successful colonization of the mammalian host by commensal and pathogenic bacteria.

Reactions catalysed
3-Sulfinoalanine => Hypotaurine + Carbon dioxide
Cysteic acid => Taurine + Carbon dioxide
L-Glutamic acid + Hydrogen Ion => Carbon dioxide + 4-(Glutamylamino) butanoate

Regulation
Glutaric acid inhibits (-) glutamate decarboxylase